Mogat1, monoacylglycerol O-acyltransferase 1 (Mus musculus)
===========================================================

Lipid-related gene in the LIPID MAPS Proteome Database (LMP001584). Gene ID 68393. UniProt Q91ZV4.

Synonyms: 0610030A14Rik; 1110064N14Rik; Dgat2l; Dgat2l1; MGAT1; mDC2
Map Location: 1 C4 1
EC Number: 2.3.1.22
Catalytic Activity: Acyl-CoA + 2-acylglycerol = CoA + diacylglycerol. {ECO:0000269 PubMed:12077311}.
Function: Catalyzes the formation of diacylglycerol from 2- monoacylglycerol and fatty acyl-CoA. Probably not involved in absorption of dietary fat in the small intestine. {ECO:0000269 PubMed:12077311}.
Pathway: Glycerolipid metabolism; triacylglycerol biosynthesis.
Similarity: Belongs to the diacylglycerol acyltransferase family. {ECO:0000305}.
Subcellular Location: Endoplasmic reticulum membrane {ECO:0000305 PubMed:12077311}; Multi-pass membrane protein {ECO:0000305 PubMed:12077311}.
Tissue Specificity: Expressed at high level in kidney and stomach. Expressed at lower level in brown and white adipose tissue, uterus and liver. Not detected in small intestine. {ECO:0000269 PubMed:12077311}.
GO function: 2-acylglycerol O-acyltransferase activity (IDA); diacylglycerol O-acyltransferase activity (IDA)
GO process: diacylglycerol biosynthetic process (IDA); glycerol metabolic process (IEA); triglyceride biosynthetic process (IEA)
GO component: endoplasmic reticulum (IDA); integral component of membrane (IEA); membrane (IDA)
Domains: Diacylglycerol acyltransferase